Relations of Homo sapiens SLC6A2 in PathBank, through Pathway Commons
These relations were computed from reaction records, so a cited paper may support only one of the underlying steps.

SLC6A2 catalyses a step that follows the step catalysed by ATP1A1 [PMID 2008212, 2430951, 2477373, 2559024, 2838329, 8798450 and 14 more]; ATP1A2 [PMID 2008212, 2430951, 2477373, 2559024, 2838329, 8798450 and 14 more]; ATP1A3 [PMID 2008212, 2430951, 2477373, 2559024, 2838329, 8798450 and 14 more]; ATP1A4 [PMID 2008212, 2430951, 2477373, 2559024, 2838329, 8798450 and 14 more]; ATP1B1 [PMID 2008212, 2430951, 2477373, 2559024, 2838329, 8798450 and 14 more]; ATP1B2 [PMID 2008212, 2430951, 2477373, 2559024, 2838329, 8798450 and 14 more]; ATP1B3 [PMID 2008212, 2430951, 2477373, 2559024, 2838329, 8798450 and 14 more]; ATP1B4 [PMID 8833915, 9159180, 10456317, 12719981]; FXYD2 [PMID 2008212, 2430951, 2477373, 2559024, 2838329, 8798450 and 10 more]; HCN4; SLC28A1; SLC28A2 [PMID 12719981, 12856181]; SLC28A3 [PMID 12719981, 12856181]; SLC29A1; SLC4A4 [PMID 2008212, 9235899, 9651366, 10347222, 10362779, 10545938 and 6 more].
SLC6A2 catalyses a step that precedes the step catalysed by SLC5A5 [PMID 1372904, 2490366, 7537337, 7789985, 8063771, 8559252 and 9 more].